EC 2.3.1.261: (4-hydroxyphenyl)alkanoate synthase

Class: Transferases (EC 2.-.-.-) > Acyltransferases (EC 2.3.-.-) > Transferring groups other than amino-acyl groups (EC 2.3.1.-)
Reaction catalysed:
- 4-hydroxyphenyl-[4-hydroxyphenylalkanoate synthase] + 8 malonyl-CoA + 16 NADPH + 24 H(+) = 17-(4-hydroxyphenyl)heptadecanoyl-[4-hydroxyphenylalkanoate synthase] + 8 CO2 + 16 NADP(+) + 8 CoA + 8 H2O
- 4-hydroxyphenyl-[4-hydroxyphenylalkanoate synthase] + 9 malonyl-CoA + 18 NADPH + 27 H(+) = 19-(4-hydroxyphenyl)nonadecanoyl-[4-hydroxyphenylalkanoate synthase] + 9 CO2 + 18 NADP(+) + 9 CoA + 9 H2O
Rhea reactions: 4-hydroxyphenyl-[4-hydroxyphenylalkanoate synthase] + 8 malonyl-CoA + 16 NADPH + 24 H(+) = 17-(4-hydroxyphenyl)heptadecanoyl-[4-hydroxyphenylalkanoate synthase] + 8 CO2 + 16 NADP(+) + 8 CoA + 8 H2O (RHEA:50464); 4-hydroxyphenyl-[4-hydroxyphenylalkanoate synthase] + 9 malonyl-CoA + 18 NADPH + 27 H(+) = 19-(4-hydroxyphenyl)nonadecanoyl-[4-hydroxyphenylalkanoate synthase] + 9 CO2 + 18 NADP(+) + 9 CoA + 9 H2O (RHEA:50468)
Comments:
- The enzyme is part of the biosynthetic pathway of phenolphthiocerol, a lipid that serves as a virulence factor of pathogenic mycobacteria.
- It catalyzes the elongation of 4-hydroxybenzoate that is loaded on its acyl-carrier domain to form (4-hydroxyphenyl)alkanoate intermediates.
- The enzyme adds either 8 or 9 malonyl-CoA units, resulting in formation of 17-(4-hydroxyphenyl)heptadecanoate or 19-(4-hydroxyphenyl)nonadecanoate, respectively.
- As the enzyme lacks a thioesterase domain, the product remains loaded on the acyl-carrier domain at the end of catalysis, and has to be hydrolyzed by an as-yet unknown mechanism.
